PGA5: pathway-derived functional interactions
Reactome functional interaction network. Organism: Homo sapiens.

PGA5 acts on [catalysis] SFTPB, SFTPC.